MNXR172447: reaction in the MetaNetX namespace

Reaction: pyridoxal 5'-phosphate + L-tryptophan = indole-3-pyruvate + pyridoxamine 5'-phosphate
Mass and charge balanced.
EC numbers: 2.6.1

The same reaction in each source database:
- SABIO-RK 14607: L-Tryptophan + Pyridoxal phosphate = Pyridoxamine phosphate + Indolepyruvate
